Regulator: NFKB1 (nuclear factor kappa B subunit 1) (part 3 of 7)
Species: Homo sapiens
Database: CollecTRI2
Regulator class: DNA-binding transcription factor
Content: signed links from curated resources and from text mining of abstracts (ExTRI2); counts in brackets are statements of an increase or a decrease

Activated targets, continued:
- HSP90B1 (heat shock protein 90 beta family member 1): ExTRI2 (4 up, 0 down); PMID 25803899, 23776506, 18273841
- HSPA1A: ExTRI2, Pavlidis2021 (10 up, 0 down); PMID 24041570, 20643136, 15231513, 21757701, 30981428, 15810080, 33658823, 16806727 and 1 more
- HSPA2: ExTRI2; PMID 20643136
- HSPA4: ExTRI2 (5 up, 4 down); PMID 28450725, 36264363, 15996687, 16998809, 15922746, 14502236, 27460076, 32308041
- HSPA5: ExTRI2 (3 up, 0 down); PMID 15502820, 34971586, 22189555
- HSPA9: ExTRI2 (2 up, 0 down); PMID 20375080, 22706169
- HSPB6: ExTRI2; PMID 32133213
- HSPB8: ExTRI2 (2 up, 0 down); PMID 18418217, 27075172, 22302993
- HSPD1: ExTRI2 (7 up, 0 down); PMID 19945465, 37997993, 34998273, 34453119, 33428903, 27460076
- HSPE1: ExTRI2; PMID 33428903
- HSPG2: ExTRI2 (2 up, 0 down); PMID 24700612, 27603157
- HTR1A (5-hydroxytryptamine receptor 1A): ExTRI2, TFactS (2 up, 0 down); PMID 20100814, 12770951, 14651944
- HTRA1: ExTRI2 (2 up, 0 down); PMID 23982886, 36903482
- HTT: ExTRI2; PMID 22399227, 25938884, 35965414
- HYAL1: ExTRI2, TRRUST; PMID 18718911
- IAPP: ExTRI2 (4 up, 0 down); PMID 21589925, 21116608, 33934404
- ICAM1: ExTRI2, HTRI, TRRUST, TFactS, DoRothEA_A (807 up, 23 down); PMID 9188493, 7957928, 10926553, 10092659, 10946302, 11463837, 11877286, 16317091 and 735 more
- ICAM3 (intercellular adhesion molecule 3): ExTRI2; PMID 16792588, 19410630
- ICOS: ExTRI2; PMID 21768353, 20224552, 20520640
- ICOSLG: ExTRI2 (5 up, 0 down); PMID 33051240, 10549624, 15864782, 21768353, 34185422
- ID1: ExTRI2 (5 up, 0 down); PMID 30090333, 37085918, 15064751, 29287202, 20682794
- ID2 (inhibitor of DNA binding 2): ExTRI2; PMID 23341364
- IDH2: ExTRI2; PMID 36574188
- IDO1: ExTRI2 (46 up, 5 down); PMID 19693771, 35174623, 17483297, 25063873, 28077028, 32606966, 24696473, 25003339 and 32 more
- IER3: ExTRI2, HTRI, TRRUST, TFactS, SIGNOR, DoRothEA_A (12 up, 1 down); PMID 12360408, 9703517, 11244505, 12586626, 27063893, 11934837, 14592999, 12356731 and 8 more
- IER3IP1 (immediate early response 3 interacting protein 1): ExTRI2; PMID 19885854
- IFI27: ExTRI2 (4 up, 3 down); PMID 36232317, 22856547, 36283853, 17565690
- IFIH1: ExTRI2 (2 up, 0 down); PMID 30341420, 35891444
- IFIT1: ExTRI2 (2 up, 0 down); PMID 25889446, 15767394
- IFIT1B (interferon induced protein with tetratricopeptide repeats 1B): ExTRI2; PMID 34495694
- IFIT2: ExTRI2; PMID 25889446
- IFIT3 (interferon induced protein with tetratricopeptide repeats 3): ExTRI2 (3 up, 0 down); PMID 31681236, 23804715
- IFITM1: ExTRI2 (7 up, 0 down); PMID 31520792, 34022283, 20847954, 31910882
- IFNA1: ExTRI2, TRRUST, DoRothEA_A (37 up, 1 down); PMID 8035474, 15331713, 22013119, 23431999, 21040977, 24895433, 28376501, 37090696 and 27 more
- IFNAR2: ExTRI2; PMID 37490192, 12221085
- IFNB1: ExTRI2, TRRUST, TFactS, CytReg, DoRothEA_A (145 up, 24 down); PMID 10074115, 12077266, 17496231, 15955070, 16125763, 17079305, 20048166, 8035474 and 146 more
- IFNG: ExTRI2, HTRI, TRRUST, CytReg, NTNU Curated, DoRothEA_A (91 up, 6 down); PMID 9374532, 17407192, 18690006, 21243522, 19732956, 10227974, 12759422, 21642544 and 103 more
- IFNG-AS1: ExTRI2; PMID 25225667
- IFNL1: ExTRI2, CytReg, NTNU Curated (20 up, 1 down); PMID 17785777, 19570999, 22058416, 36189352, 22013119, 23150165, 16014923, 25473098 and 8 more
- IFNL3: ExTRI2, CytReg (5 up, 0 down); PMID 17785777, 36189352, 22685015, 24116050, 36448799, 34576716
- IGF1R: ExTRI2 (5 up, 1 down); PMID 18178561, 23416929, 26567220, 29518496, 26837769, 25674239, 32284739, 25520502 and 1 more
- IGF2: ExTRI2 (4 up, 2 down); PMID 27546618, 30375448, 26837769, 24558376, 26635522, 29858072
- IGF2BP1: ExTRI2 (2 up, 0 down); PMID 20027638
- IGF2BP3: ExTRI2; PMID 28465487
- IGFBP2: ExTRI2 (5 up, 0 down); PMID 9990287, 22869145
- IGFBP3: ExTRI2 (3 up, 1 down); PMID 27766462, 27563882, 31513316
- IGHD: ExTRI2; PMID 9045919
- IGHE: ExTRI2 (10 up, 0 down); PMID 9317131, 10510379, 9712038, 15694375, 8977531, 21875545, 9973418, 10971477 and 2 more
- IGHG3: ExTRI2 (2 up, 0 down); PMID 10878352, 15383579
- IGKV1-27: ExTRI2 (33 up, 8 down); PMID 20478269, 21531730, 17962196, 23041311, 14993282, 11677236, 29099284, 16474161 and 36 more
- IGKV1D-27: ExTRI2; PMID 32501543
- IGKV4-1: ExTRI2 (2 up, 0 down); PMID 10867646, 22042369
- IGLL5: ExTRI2; PMID 16709843
- IGLV2-8: ExTRI2; PMID 20616314
- IHH (Indian hedgehog signaling molecule): ExTRI2; PMID 37256934
- IKBKB: ExTRI2 (22 up, 2 down); PMID 19728335, 23784082, 28815582, 26859364, 19202066, 34702815, 29758494, 35772362 and 25 more
- IKBKE: ExTRI2 (12 up, 2 down); PMID 15047827, 12736252, 22737270, 24812431, 16339277, 30032344, 19723087, 15939554 and 8 more
- IKBKG: ExTRI2 (3 up, 1 down); PMID 37847185, 17041755, 37436447, 32515250, 23622185, 30561520, 25580008, 28515148 and 1 more
- IKZF2: ExTRI2; PMID 21677778
- IKZF3: ExTRI2 (2 up, 0 down); PMID 17383641
- IL10: ExTRI2, TRRUST, CytReg, GEREDB, NTNU Curated, DoRothEA_A (95 up, 32 down); PMID 19124729, 9310124, 16835236, 15465827, 30176162, 8704212, 15982733, 19766270 and 124 more
- IL11: ExTRI2 (4 up, 0 down); PMID 31299894, 27216153, 35692861, 18093851, 19913506, 12034042, 16143135, 33349663 and 2 more
- IL12A: ExTRI2, TRRUST, CytReg, DoRothEA_A (15 up, 0 down); PMID 18690006, 19164128, 15871905, 11602633, 17982049, 17579043, 14568984, 17196658 and 6 more
- IL12B: ExTRI2, TRRUST, TFactS, CytReg, DoRothEA_A (81 up, 28 down); PMID 14688340, 18690006, 10657616, 14976188, 15270850, 9808189, 16166378, 12077291 and 90 more
- IL13: ExTRI2 (21 up, 2 down); PMID 12208876, 12676792, 12743571, 23564227, 18931077, 17389581, 29489062, 15191916 and 18 more
- IL15: ExTRI2, TFactS, CytReg (33 up, 2 down); PMID 10906187, 21343618, 20119859, 17158609, 9601937, 22653339, 15982733, 25907558 and 18 more
- IL15RA: ExTRI2 (6 up, 0 down); PMID 12023365, 11160322, 20511707, 31078730, 30068596
- IL17A: ExTRI2, TRRUST, CytReg (48 up, 5 down); PMID 21243522, 17161467, 29499168, 31068940, 22818182, 19641141, 20351038, 35183690 and 35 more
- IL17C: ExTRI2, HTRI, TRRUST, CytReg, DoRothEA_A (15 up, 0 down); PMID 21628458, 37263138, 29203240, 23892590, 23944933, 36130829, 36865346
- IL17F: ExTRI2 (2 up, 0 down); PMID 28537453, 19170127
- IL17RA: ExTRI2; PMID 21659501
- IL17RB (interleukin 17 receptor B): ExTRI2 (2 up, 0 down); PMID 25340344, 28421819
- IL18: ExTRI2, TRRUST, CytReg, DoRothEA_A (43 up, 1 down); PMID 15963597, 17399992, 10227974, 30586414, 27082857, 12684057, 33790996, 20630610 and 31 more
- IL18BP: ExTRI2; PMID 20131228
- IL18R1: ExTRI2; PMID 25475966
- IL18RAP: ExTRI2; PMID 12684057
- IL19: ExTRI2; PMID 33935453
- IL1A (interleukin 1 alpha): ExTRI2, TRRUST, DoRothEA_A (68 up, 7 down); PMID 17612514, 8052854, 31354715, 20035721, 21440540, 8605359, 10402163, 20540695 and 74 more
- IL1B: ExTRI2, TRRUST, TFactS, GOA, CytReg, DoRothEA_A (646 up, 50 down); PMID 12686724, 14960579, 8413223, 8679226, 9878621, 10080875, 10963848, 16433741 and 715 more
- IL1R1: ExTRI2 (5 up, 0 down); PMID 21787753, 27526865, 19243600, 35262949, 20651334, 31864925, 21734245
- IL1RN: ExTRI2, TRRUST, TFactS, CytReg, DoRothEA_A (3 up, 0 down); PMID 20032313, 34669155
- IL2: ExTRI2, TRRUST, TFactS, CytReg, DoRothEA_A (11 up, 3 down); PMID 11035116, 18207244, 19968887, 7623820, 7957556, 9233628, 11145913, 12027419 and 19 more
- IL20: ExTRI2, CytReg (9 up, 0 down); PMID 17255956, 34698806, 33935453, 22745913, 17495961
- IL21: ExTRI2, TRRUST (2 up, 0 down); PMID 19617351, 20639489, 24166135
- IL21R: ExTRI2 (3 up, 0 down); PMID 25941940, 26158860
- IL22: ExTRI2 (8 up, 0 down); PMID 28842466, 29980608, 33178223, 35295139, 21055975, 33152913
- IL22RA1: ExTRI2; PMID 21286373
- IL23A (interleukin 23 subunit alpha): ExTRI2, TRRUST, CytReg, NTNU Curated, DoRothEA_A (71 up, 0 down); PMID 17569750, 17707233, 17982049, 19592489, 17182554, 20228197, 19624579, 18375954 and 40 more
- IL23R: ExTRI2; PMID 29935220
- IL25: ExTRI2 (4 up, 0 down); PMID 34276219, 36674744, 28684329, 35005949
- IL27: ExTRI2, CytReg (3 up, 0 down); PMID 17985330, 21044121, 29358273, 30421605, 19426678
- IL2RA: ExTRI2, TRRUST, TFactS, NTNU Curated, DoRothEA_A (46 up, 2 down); PMID 11781710, 9135552, 8455627, 7636248, 19064727, 8475098, 7905283, 1419905 and 42 more
- IL2RB: ExTRI2 (5 up, 0 down); PMID 7742037, 9642107, 8372429, 15470063, 30068596, 35625673
- IL2RG: ExTRI2 (3 up, 0 down); PMID 37904191, 15470063
- IL3: ExTRI2 (3 up, 0 down); PMID 21831442, 12743571, 26004152
- IL31: ExTRI2 (3 up, 1 down); PMID 24943220, 32197229, 30423602, 30987029
- IL32: ExTRI2, CytReg (23 up, 0 down); PMID 20889550, 21152864, 21481941, 19386602, 25810549, 18239058, 26151454, 17590175 and 8 more
- IL33: ExTRI2 (37 up, 0 down); PMID 29540860, 27060290, 29095435, 37333018, 27703303, 37403020, 30682073, 20405148 and 29 more
- IL34: ExTRI2 (9 up, 0 down); PMID 24970360, 22039170, 31621133, 28886491, 22264405, 21181166, 25896238, 28474064
- IL36G: ExTRI2 (3 up, 0 down); PMID 36040155, 33491092, 37545106
- IL37: ExTRI2 (6 up, 0 down); PMID 25541254, 32104716, 29862305, 30425977, 28322860, 23050001, 28041935
- IL4: ExTRI2, TRRUST, TFactS, CytReg, DoRothEA_A (37 up, 7 down); PMID 12516545, 20100814, 8135784, 8524816, 8083467, 15048722, 18395799, 10510379 and 29 more
- IL4R: ExTRI2; PMID 16337681
- IL5: ExTRI2, DoRothEA_A (11 up, 2 down); PMID 16722389, 27826963, 23934330, 17040605, 21055975, 11802989, 15039422, 36219746 and 7 more
- IL6 (interleukin 6): ExTRI2, TRRUST, TFactS, GOA, CytReg, GEREDB, NTNU Curated, DoRothEA_A (1460 up, 101 down); PMID 10329846, 10903137, 11327783, 11504280, 12058956, 12887736, 14532843, 15756023 and 1520 more
- IL6R: ExTRI2 (3 up, 0 down); PMID 25941940, 25501661, 26330186
- IL6ST: ExTRI2; PMID 15870116, 30586414, 22836752, 20511707
- IL7: ExTRI2 (2 up, 0 down); PMID 31383742, 25550546, 24691500
- IL7R: ExTRI2 (8 up, 0 down); PMID 27821177, 24550492, 24799710, 15722553, 37368952
- IL9: ExTRI2, CytReg (23 up, 1 down); PMID 19387455, 11254693, 22427656, 11058167, 9497375, 28450306, 37196909, 10675275 and 10 more
- ILKAP: ExTRI2 (2 up, 0 down); PMID 29808718
- INHBA: ExTRI2 (2 up, 0 down); PMID 25432175, 19369349, 33374641
- INHBB: ExTRI2; PMID 37858201
- INHBE: ExTRI2 (2 up, 0 down); PMID 25432175
- INPP5F: ExTRI2; PMID 26908121
- INPPL1: ExTRI2 (3 up, 0 down); PMID 24924631
- INSL3: ExTRI2; PMID 36499388
- INSR: ExTRI2 (2 up, 0 down); PMID 26567220, 29518496, 23141431
- IRAK1: ExTRI2 (11 up, 3 down); PMID 16385231, 20937840, 22972459, 23794009, 22393448, 24357726, 26281537, 22891274 and 11 more
- IRAK2: ExTRI2 (4 up, 2 down); PMID 20937840, 17039268, 31191251, 19723087, 22685674, 33194960
- IRAK4 (interleukin 1 receptor associated kinase 4): ExTRI2; PMID 21644032, 35634951
- IRF1 (interferon regulatory factor 1): ExTRI2, TRRUST, TFactS, GEREDB, Pavlidis2021, DoRothEA_A (32 up, 1 down); PMID 18694960, 12077266, 17274000, 12595462, 11739238, 15659797, 27923823, 34248923 and 32 more
- IRF2: ExTRI2; PMID 8106512, 16705740, 7507207
- IRF4: ExTRI2, TRRUST, TFactS, DoRothEA_A (9 up, 1 down); PMID 17018379, 25833963, 19064727, 26781452, 19377508, 24704296, 32579940, 16272311 and 9 more
- IRF5: ExTRI2; PMID 25227280
- IRF7: ExTRI2, HTRI, TRRUST, TFactS, DoRothEA_A (14 up, 1 down); PMID 11877397, 15265881, 16982926, 20100814, 11711629, 22653339, 33255528, 34350857 and 5 more
- IRF8: ExTRI2, TFactS (2 up, 0 down); PMID 18316378
- IRF9 (interferon regulatory factor 9): ExTRI2; PMID 32373385
- ISG15: ExTRI2 (2 up, 0 down); PMID 31903170, 28018302, 11279141, 14976045, 25919455, 31534044
- ISG20: ExTRI2, NTNU Curated (2 up, 0 down); PMID 15064705
- ISYNA1: ExTRI2 (73 up, 6 down); PMID 17201169, 24223729, 17261270, 30268890, 22653339, 18164123, 12793014, 30353135 and 85 more
- ITGA2: ExTRI2 (5 up, 0 down); PMID 27009236, 9456329
- ITGA4: ExTRI2 (3 up, 0 down); PMID 20736369, 26034878, 28935990
- ITGAL (integrin subunit alpha L): ExTRI2; PMID 11781564, 34191232
- ITGAM: ExTRI2 (5 up, 0 down); PMID 8566054, 34884889, 15563689, 23646923, 9024987, 23152895, 9566710, 25481858 and 1 more
- ITGAV: ExTRI2 (9 up, 0 down); PMID 22094875, 23047866, 30486830, 20558745, 22042369, 27769864
- ITGB1: ExTRI2 (17 up, 1 down); PMID 30399378, 12517943, 25672477, 25289898, 17038637, 19903458, 24584670, 23883667 and 6 more
- ITGB2: ExTRI2 (2 up, 0 down); PMID 9024987, 36210579
- ITGB3: ExTRI2 (6 up, 0 down); PMID 16293568, 24647813, 16370314, 25979232, 11891271, 35625673, 36446766
- ITGB4: ExTRI2 (2 up, 0 down); PMID 36329801, 30069025
- ITGB5: ExTRI2; PMID 30445996
- ITPR3: ExTRI2 (2 up, 2 down); PMID 30141207, 18032778
- JUN: ExTRI2 (8 up, 1 down); PMID 17310108, 32670264, 24100343, 18307978, 22041583, 10395285, 9637410, 12671299 and 3 more
- JUNB: ExTRI2, TRRUST, DoRothEA_A (10 up, 0 down); PMID 17018379, 30425986, 15047827, 14641910, 22252121, 11904151, 23921639, 15226448 and 6 more
- JUND: ExTRI2 (2 up, 0 down); PMID 11526502, 15226448
- KAT2B: ExTRI2; PMID 31427736
- KAT6B: ExTRI2; PMID 36639835
- KCNH2: ExTRI2 (3 up, 0 down); PMID 17311278, 25395240
- KCNIP3: ExTRI2 (2 up, 0 down); PMID 28952229
- KCNJ11: ExTRI2 (2 up, 0 down); PMID 29108994
- KCNJ8: ExTRI2; PMID 19959479
- KCNK18: ExTRI2; PMID 34702947
- KCNN4: ExTRI2 (3 up, 0 down); PMID 31690106, 21725609, 24885636
- KCNT2: ExTRI2 (5 up, 0 down); PMID 26100633
- KCTD15: ExTRI2; PMID 34521919
- KDM2B (lysine demethylase 2B): ExTRI2; PMID 21252908
- KDM6B: ExTRI2 (4 up, 0 down); PMID 29254296, 18650421, 28487543, 22252741, 38055393
- KDR: ExTRI2 (21 up, 4 down); PMID 16899768, 10864920, 10864919, 28793782, 23155052, 37964635, 22367785, 16872509 and 11 more
- KHDRBS1: ExTRI2; PMID 27458801
- KHSRP: ExTRI2; PMID 29728998
- KIRREL2: ExTRI2 (4 up, 0 down); PMID 19703278, 21980157
- KIT: ExTRI2 (5 up, 3 down); PMID 24008320, 32809970, 30825668, 20385359, 38017299, 26587973, 17405917
- KITLG: ExTRI2 (5 up, 3 down); PMID 23861869, 30841931, 14563684, 19197368, 29694505, 14662725
- KLF4: ExTRI2 (5 up, 1 down); PMID 26046794, 28460480, 30419187, 37821650, 30606669
- KLF7: ExTRI2 (3 up, 1 down); PMID 35443706, 37554278
- KLK3 (kallikrein related peptidase 3): ExTRI2, TRRUST, TFactS, SIGNOR, DoRothEA_A (11 up, 4 down); PMID 11909978, 15517885, 22103356, 14715080, 16740653, 22403723, 16139439, 19628766
- KLRC1 (killer cell lectin like receptor C1): ExTRI2 (2 up, 0 down); PMID 28452850
- KLRK1: ExTRI2 (2 up, 0 down); PMID 22124136
- KPNA4: ExTRI2; PMID 22622040
- KRAS: ExTRI2; PMID 26300007
- KRT1: ExTRI2; PMID 21068754
- KRT10: ExTRI2 (3 up, 0 down); PMID 20887552, 23528210
- KRT14: ExTRI2; PMID 9495317, 9652737, 26566868
- KRT17: ExTRI2 (4 up, 1 down); PMID 10979895, 16357169, 9495317, 15608502
- KRT18: ExTRI2; PMID 26280121
- KRT19 (keratin 19): ExTRI2; PMID 26566868
- KRT5 (keratin 5): ExTRI2; PMID 32369672
- KRT7: ExTRI2 (3 up, 0 down); PMID 31910722, 37954148, 26566868
- KRT8: ExTRI2; PMID 26280121
- KRT90P: ExTRI2; PMID 28178273
- KYNU: ExTRI2; PMID 27376248
- L1CAM: ExTRI2; PMID 35473609
- LAMA3: ExTRI2 (2 up, 0 down); PMID 38049664, 31154396
- LAMA5: ExTRI2; PMID 31064120
- LAMB2 (laminin subunit beta 2): ExTRI2; PMID 30597146
- LAMB3: ExTRI2; PMID 37086961
- LAMC1: ExTRI2; PMID 34218518
- LAMC2: ExTRI2 (2 up, 0 down); PMID 24990076, 27333824, 36070364
- LAMTOR5: ExTRI2 (2 up, 0 down); PMID 22293503
- LBP: ExTRI2 (2 up, 0 down); PMID 23194012
- LCN2: ExTRI2, TRRUST (63 up, 2 down); PMID 15536164, 19707556, 20220144, 24391115, 27222093, 29861174, 19951994, 30856602 and 40 more
- LCP2: ExTRI2; PMID 10574981
- LDHA: ExTRI2; PMID 30528714, 32647171
- LEF1: ExTRI2 (5 up, 0 down); PMID 17445771, 22436613, 20018240
- LEP: ExTRI2 (10 up, 0 down); PMID 32698160, 29405970, 29018059, 22527934, 19023096, 29806975
- LGALS1: ExTRI2, IntAct (5 up, 0 down); PMID 21689853, 19032754, 31269957
- LGALS3: ExTRI2 (24 up, 4 down); PMID 24650367, 10878445, 30402951, 26146960, 36982699, 10429136, 14961764, 25369297 and 10 more
- LGALS3BP: ExTRI2 (3 up, 0 down); PMID 19017490, 22447108, 33257747
- LGALS4: ExTRI2; PMID 19110719
- LGALS7: ExTRI2 (2 up, 0 down); PMID 23967302
- LGALS8: ExTRI2; PMID 30597146
- LGALS9: ExTRI2 (2 up, 0 down); PMID 34290225, 30139555
- LGI3: ExTRI2; PMID 31627033, 25648289
- LIF: ExTRI2 (7 up, 0 down); PMID 15358109, 35280694, 37737566, 15341921, 16143135, 10611258, 22894638
- LIMD1: ExTRI2; PMID 29464072
- LIN28A: ExTRI2 (5 up, 0 down); PMID 24499937, 29254143, 26108226, 19878981, 25339690
- LIN28B: ExTRI2 (5 up, 0 down); PMID 29707103, 31762817, 28910332, 22129484, 22348059
- LINC-ROR (long independently transcribed non-coding RNA, regulator of reprogramming): ExTRI2; PMID 36155216
- LINC00665: ExTRI2 (5 up, 0 down); PMID 35993712, 32083756
- LINC01410: ExTRI2; PMID 29483646
- LIPE (lipase E, hormone sensitive type): ExTRI2, TRRUST (3 up, 0 down); PMID 17272828, 24219284
- LIPG: ExTRI2 (10 up, 1 down); PMID 27430252, 20688330, 25250890, 25577996, 17644777, 12609972, 16177180
- LOX: ExTRI2 (5 up, 3 down); PMID 17201169, 26646068, 28878297, 19583806, 32446381, 19926394
- LOXL2: ExTRI2 (3 up, 0 down); PMID 37737908, 31870772
- LPAR1 (lysophosphatidic acid receptor 1): ExTRI2; PMID 34685560
- LPL: ExTRI2, TRRUST, DoRothEA_A (4 up, 0 down); PMID 20200316, 17644777
- LRG1: ExTRI2; PMID 28358372
- LRP5: ExTRI2; PMID 24479426
- LRRC32: ExTRI2 (2 up, 0 down); PMID 32499651
- LRRC59: ExTRI2; PMID 29351887
- LRWD1: ExTRI2; PMID 23275029, 33913480
- LTA: ExTRI2, TFactS, GEREDB, DoRothEA_A (13 up, 0 down); PMID 19126379, 20181891, 9541585, 2104232, 22354988, 19003818, 30696620, 15955450 and 7 more
- LTB: ExTRI2, TFactS, CytReg (5 up, 0 down); PMID 8786306, 22742857, 15034048, 19003818, 22354988, 15910501, 15035852, 22921830
- LTBP2: ExTRI2; PMID 37382472
- LUM: ExTRI2; PMID 16565384
- LY96: ExTRI2 (4 up, 1 down); PMID 19201903, 20092898, 25620076, 15240737
- LYN: ExTRI2; PMID 15501956
- LYPD5: ExTRI2; PMID 27278328
- LYZ: ExTRI2 (3 up, 0 down); PMID 22724024, 23355332
- LZTS2: ExTRI2 (4 up, 1 down); PMID 18242184, 17950943, 20890637
- MACC1 (MET transcriptional regulator MACC1): ExTRI2 (2 up, 0 down); PMID 32670264
- MADCAM1: ExTRI2, TRRUST, DoRothEA_A (10 up, 0 down); PMID 15483224, 7724598, 12003644, 19940029, 11546645, 21368655
- MAFF: ExTRI2; PMID 33980595
- MAFK: ExTRI2; PMID 25059280
- MAGT1: ExTRI2; PMID 31743516, 22275359
- MALAT1: ExTRI2 (3 up, 0 down); PMID 27434861, 31042084, 30940658, 31639408, 25844669
- MAP1LC3A: ExTRI2 (2 up, 0 down); PMID 25239807, 19646415
- MAP1LC3B: ExTRI2; PMID 27073433
- MAP2K4: ExTRI2; PMID 23554896
- MAP3K11: ExTRI2; PMID 11494144
- MAP3K14: ExTRI2 (11 up, 0 down); PMID 16223731, 17729113, 33867851, 25963989, 25622756, 16937494, 9928991, 15084608 and 10 more
- MAP3K5: ExTRI2; PMID 34071938
- MAP3K7: ExTRI2 (11 up, 3 down); PMID 25659581, 36684655, 28912140, 24565101, 26002975, 26747895, 17277159, 32214905 and 7 more
- MAP4K4: ExTRI2; PMID 22242189
- MAPK1: ExTRI2 (7 up, 2 down); PMID 30628717, 29758494, 22174449, 26935541, 19135439, 25337569, 23423712, 29789542 and 2 more
- MAPK15: ExTRI2; PMID 36425765
- MARCKS: ExTRI2; PMID 11483670
- MARCKSL1: ExTRI2; PMID 11483670
- MARVELD2: ExTRI2 (2 up, 0 down); PMID 31688605
- MAST3: ExTRI2; PMID 34854396
- MAT2A: ExTRI2, TRRUST, TFactS, DoRothEA_A (11 up, 0 down); PMID 14530285, 30926424, 21247894, 26418898, 21406062
- MB: ExTRI2; PMID 27404455
- MBP: ExTRI2; PMID 12175864, 16435391
- MCAM: ExTRI2 (2 up, 0 down); PMID 24767106, 17320204
- MCL1: ExTRI2, TRRUST (31 up, 4 down); PMID 18223231, 18761050, 19303700, 30680482, 27401290, 20454508, 28687276, 29913235 and 37 more
- MCM2: ExTRI2 (2 up, 0 down); PMID 33109220, 37658445
- MDK: ExTRI2 (3 up, 0 down); PMID 18275606, 35476724
- MDM2: ExTRI2, GEREDB (7 up, 0 down); PMID 10348347, 20921405, 34425169, 33425912, 19144715, 19339267, 22614712
- MDM4: ExTRI2; PMID 22338177, 36337050
- MECOM: ExTRI2; PMID 22581859
- MECP2: ExTRI2 (2 up, 0 down); PMID 23123205
- MEFV (MEFV innate immunity regulator, pyrin): ExTRI2; PMID 12147250
- MERTK: ExTRI2 (2 up, 0 down); PMID 31758542, 29530050
- MET (MET proto-oncogene, receptor tyrosine kinase): ExTRI2 (3 up, 0 down); PMID 33989707, 12145210, 26108200, 16687076
- METTL14: ExTRI2; PMID 37741915
- MGMT: ExTRI2 (20 up, 6 down); PMID 25460932, 26346978, 17875738, 29705182, 26648123, 29480969, 22675172, 30899372 and 15 more
- MICA: ExTRI2, TRRUST, DoRothEA_A (2 up, 0 down); PMID 15494508, 22170063, 10852384, 30013574, 25921632, 36754452, 17405908
- MIF: ExTRI2, TRRUST (23 up, 7 down); PMID 18710704, 19640536, 16210389, 23085580, 28941594, 16002723, 24970391, 15901641 and 10 more
- MIR100: ExTRI2; PMID 33915898
- MIR107: ExTRI2; PMID 37300691
- MIR10B: ExTRI2 (2 up, 0 down); PMID 30844757
- MIR122: ExTRI2 (3 up, 0 down); PMID 33656264, 23126531, 27477940
- MIR125A: ExTRI2 (2 up, 0 down); PMID 30388623, 31593333
- MIR125B1: ExTRI2; PMID 24418602, 20144951
- MIR1269B: ExTRI2 (2 up, 0 down); PMID 27349221
- MIR130A: ExTRI2 (7 up, 1 down); PMID 27040383, 25595716, 24885472, 28800130, 20144951
- MIR132: ExTRI2; PMID 30622031
- MIR140: ExTRI2; PMID 22273691, 37679986
- MIR148A: ExTRI2 (2 up, 0 down); PMID 25971746
- MIR150: ExTRI2 (2 up, 0 down); PMID 32360624, 26935950
- MIR155HG: ExTRI2 (6 up, 0 down); PMID 17173072, 28087411, 24059932, 24769202, 21515911, 12661002
- MIR15B: ExTRI2; PMID 26931521
- MIR17HG: ExTRI2 (2 up, 0 down); PMID 23280137, 20144951
- MIR181A1: ExTRI2 (2 up, 0 down); PMID 34483933, 29858071
- MIR182: ExTRI2 (4 up, 0 down); PMID 25906011, 28122586
- MIR186: ExTRI2; PMID 28394356
- MIR204: ExTRI2; PMID 30944169
- MIR210: ExTRI2 (11 up, 0 down); PMID 37047592, 38175202, 24446066, 23579275, 25341039, 27983913
- MIR215: ExTRI2 (3 up, 0 down); PMID 31042008, 34249905
- MIR221: ExTRI2 (7 up, 0 down); PMID 25433287, 22396537, 34382727, 28936555, 25817558, 24931456
- MIR222: ExTRI2 (2 up, 0 down); PMID 22267590, 24931456
- MIR26B: ExTRI2; PMID 26371058
- MIR29A (microRNA 29a): ExTRI2 (2 up, 1 down); PMID 20564213, 37989415, 20144951
- MIR301A: ExTRI2 (2 up, 0 down); PMID 24035358, 26384137, 21113131
- MIR301B: ExTRI2 (2 up, 0 down); PMID 27670114
- MIR30B: ExTRI2 (3 up, 0 down); PMID 30522932, 24178239, 20144951
- MIR30C1 (microRNA 30c-1): ExTRI2; PMID 26826240
- MIR31: ExTRI2 (6 up, 1 down); PMID 37178508, 33655578, 29605672, 26138368, 29051494
- MIR3142HG: ExTRI2; PMID 30619270
- MIR3151: ExTRI2; PMID 24736457
- MIR31HG: ExTRI2 (3 up, 0 down); PMID 30180891, 27334046, 31639408
- MIR33A: ExTRI2; PMID 29653102
- MIR34A: ExTRI2 (7 up, 1 down); PMID 22292433, 29516639, 31130368, 29780367, 30718475, 23770291, 22496226, 27235866
- MIR372: ExTRI2; PMID 28298306
- MIR375: ExTRI2 (4 up, 1 down); PMID 29516639, 28119452, 29529473, 31164956
- MIR378A: ExTRI2; PMID 35257359
- MIR425: ExTRI2 (7 up, 0 down); PMID 26892417, 24571667, 25154996
- MIR4255: ExTRI2; PMID 31711985
- MIR4286: ExTRI2; PMID 33113427
- MIR429: ExTRI2; PMID 34094673
- MIR433: ExTRI2 (2 up, 0 down); PMID 27449086
- MIR4505: ExTRI2; PMID 29115487
- MIR487A: ExTRI2; PMID 27019625
- MIR489 (microRNA 489): ExTRI2; PMID 27793842
- MIR494: ExTRI2; PMID 28427186
- MIR503: ExTRI2; PMID 28343379
- MIR505: ExTRI2; PMID 31768526
- MIR577: ExTRI2; PMID 30879950
- MIR598 (microRNA 598): ExTRI2; PMID 29062067
- MIR640: ExTRI2; PMID 31343104
- MIR708: ExTRI2; PMID 25704289
- MIR802: ExTRI2 (2 up, 0 down); PMID 24867318, 30074824
- MIR9-1 (microRNA 9-1): ExTRI2; PMID 21572107, 19289835
- MIR942: ExTRI2; PMID 30097701
- MIR96: ExTRI2; PMID 34743948
- MIR99A: ExTRI2 (2 up, 0 down); PMID 27403035
- MIR99B: ExTRI2 (2 up, 0 down); PMID 33109608
- MIRLET7A1: ExTRI2; PMID 24240124
- MLC1: ExTRI2; PMID 31148579
- MMP1: ExTRI2, TRRUST, GEREDB (123 up, 7 down); PMID 16278291, 16385502, 11376631, 16210649, 12483727, 12133815, 22529935, 23775082 and 99 more
- MMP10: ExTRI2 (2 up, 1 down); PMID 20064247, 24009192, 37441125
- MMP11: ExTRI2; PMID 28107418
- MMP12: ExTRI2 (12 up, 0 down); PMID 22799384, 25592709, 21440540, 20051654, 24627968, 27377745, 21960547, 23456298 and 4 more
- MMP13: ExTRI2, TRRUST, DoRothEA_A (123 up, 6 down); PMID 12734180, 19022820, 12133815, 22273691, 10765924, 23473976, 23417988, 35269849 and 102 more
- MMP14: ExTRI2, TRRUST, DoRothEA_A (23 up, 3 down); PMID 19303700, 21627988, 11112697, 26464124, 20197385, 35809175, 15750784, 4291706 and 12 more
- MMP15: ExTRI2; PMID 27046058
- MMP2: ExTRI2, TRRUST, DoRothEA_A (183 up, 24 down); PMID 17498959, 19303700, 20352621, 25128652, 24302614, 36329090, 36712528, 25633045 and 188 more
- MMP21: ExTRI2; PMID 37923722
- MMP28: ExTRI2 (2 up, 0 down); PMID 31413946, 10903220
- MMP3: ExTRI2, HTRI, TRRUST, TFactS, DoRothEA_A (71 up, 7 down); PMID 19275880, 11376631, 15003528, 22529935, 23417988, 24984269, 29274624, 20188714 and 68 more
